Pathway: L-histidine biosynthesis
Organism: Eremothecium gossypii (strain ATCC 10895 / CBS 109.51 / FGSC 9923 / NRRL Y-1056) (Yeast) (Ashbya gossypii)

Class: Amino-acid biosynthesis

Sub-pathway: L-histidine from 5-phospho-alpha-D-ribose 1-diphosphate
Step 1 of 9: ATP phosphoribosyltransferase, gene HIS1 (ADL081C), UniProt Q75AK8, EC 2.4.2.17
  1-(5-phospho-beta-D-ribosyl)-ATP + diphosphate = 5-phospho-alpha-D-ribose 1-diphosphate + ATP [RHEA:18473]
  Location: Cytoplasm
  Function: Catalyzes the condensation of ATP and 5-phosphoribose 1-diphosphate to form N'-(5'-phosphoribosyl)-ATP (PR-ATP). Has a crucial role in the pathway because the rate of histidine biosynthesis seems to be controlled primarily by regulation of the enzymatic activity (By similarity).
Step 4 of 9: 1-(5-phosphoribosyl)-5-[(5-phosphoribosylamino)methylideneamino] imidazole-4-carboxamide isomerase, gene HIS6 (ADL121W), UniProt Q75AP1, EC 5.3.1.16
  1-(5-phospho-beta-D-ribosyl)-5-[(5-phospho-beta-D-ribosylamino)methylideneamino]imidazole-4-carboxamide = 5-[(5-phospho-1-deoxy-D-ribulos-1-ylimino)methylamino]-1-(5-phospho-beta-D-ribosyl)imidazole-4-carboxamide [RHEA:15469]
  Location: Cytoplasm
Step 6 of 9: Imidazoleglycerol-phosphate dehydratase, gene HIS3 (ADL270C), UniProt Q75B47, EC 4.2.1.19
  D-erythro-1-(imidazol-4-yl)glycerol 3-phosphate = 3-(imidazol-4-yl)-2-oxopropyl phosphate + H2O [RHEA:11040]
